Organism: Salmonella schwarzengrund (strain CVM19633)

Sub-pathway: L-glutamate 5-semialdehyde from L-glutamate
Step 1 of 2: Glutamate 5-kinase, gene proB (SeSA_A0371), UniProt B4TZ90, EC 2.7.2.11
  L-glutamate + ATP = L-glutamyl 5-phosphate + ADP [RHEA:14877]
  Location: Cytoplasm
  Evidence for the pathway: by sequence model
Step 2 of 2: Gamma-glutamyl phosphate reductase, gene proA (SeSA_A0372), UniProt B4TZ91, EC 1.2.1.41
  L-glutamate 5-semialdehyde + phosphate + NADP(+) = L-glutamyl 5-phosphate + NADPH + H(+) [RHEA:19541]
  Location: Cytoplasm
  Function: Catalyzes the NADPH-dependent reduction of L-glutamate 5-phosphate into L-glutamate 5-semialdehyde and phosphate. The product spontaneously undergoes cyclization to form 1-pyrroline-5-carboxylate.
  Evidence for the pathway: by sequence model

Pathway: L-proline biosynthesis (amino-acid biosynthesis) in Salmonella schwarzengrund (strain CVM19633).
